A simplified metabolic network of CHO-K1 cells
Oxygen Uptake Rate Soft-Sensing via Dynamic kLa Computation: Cell Volume and Metabolic Transition Prediction in Mammalian Bioprocesses. Magdalena Pappenreiter, et al. Front Bioeng Biotechnol. 2019;7:195. PMC6712683, F8

A simplified metabolic network of CHO-K1 cells. The detection of two metabolic states led to possible pathway assumptions in the TCA cycle and amino acid metabolisms for product synthesis.
